L 742694
Rattus norvegicus, Comparative Toxicogenomics Database, MeSH C099406

L 742694 affects the expression of mRNA:
- Abcc3, Abcc6, Aldh1a1, Aldh1b1, Apoa1, Apoa4, Cd36, Ces2, Cyp1a2, Cyp2a1, Cyp2a2, Cyp2b15, Cyp2b2, Cyp2c11, Cyp2c13, Cyp3a18, Cyp3a2, Cyp51, Fmo1, Gpx1, Gsta2, Gstm2, Hpgds, Hsd11b1, Hsd17b1, Hsd17b7, Lss, Olah, Scd2, Slc10a2, Slc13a3, Slc27a2, Slc2a5, Slc39a1, Slc6a1, Slco1a4, Sult1a1, Sult1c3, Sult1c2, Sult2a1, Top2a, Ugt1a2, Ugt2a1, Ugt2a3, Ugt2b1 (PMID 15102944)

L 742694 results in increased expression of mRNA:
- Abcc3, Cyp3a18, Cyp3a23-3a1, Nr1i2, Nr1i3, Slco1a4, Ugt1a1, Ugt2b1 (PMID 15102944)

L 742694 results in decreased expression of mRNA:
- Abcc2, Cyp3a9, Sult1a1 (PMID 15102944)

Interactions in context:
- L 742694 binds to and results in increased activity of NR1I2 protein (PMID 15102944)
